DNA Methylation in Neurological Diseases
The DNA Methylation in Neurological Diseases. Samareh Younesian, et al. Cells. 2022 Nov;11(21):3439. PMC9657829, F6

A schematic representation of the DNA methylation alterations in the pathogenesis of neurodevelopmental and neuropsychiatric diseases, such as ASD, SZ, and TLE. (A) Advanced paternal age (APA), congenital epigenetic diseases, and de novo mutations in genes encoding DNA methylation machinery may increase the susceptibility of offspring to ASD. In addition, increased MECP2 interaction with RELN and GAD1 gene promoters triggers the reduction of Reelin and GAD67 expression in the brain regions of patients with ASD. (B) Environmental factors and certain genetic factors (e.g., rs3749034, an SZ-risk SNP) may cause aberrant methylation and associated silencing of genes, such as RELN and GAD1. In addition, the increased binding of MECP2 into the promoter of these genes can reduce the expression of Reelin and GAD67. Decreased GAD67 leads to reduced GABA release at synapses and compensatory regulation of postsynaptic GABAA receptors located in pyramidal neurons. (C) The alterations in the transmethylation pathway and adenosinergic signaling can lead to global hypermethylation of the genome in epileptogenic areas of the brain. Red colors highlighted hypermethylated genes. ADO: adenosine; AHCY: adenosylhomocysteinase; AMP: adenosine monophosphate; ADK: adenosine kinase; GAD1, 67: glutamic acid decarboxylase1, 67; GABA: gamma-aminobutyric acid; Hcy: homocysteine; RELN: Reelin; RASGRF1: Ras protein-specific guanine nucleotide releasing factor 1; SAM: S-adenosyl methionine; SAH: S-adenosyl homocysteine; SNP: single-nucleotide polymorphism; Met: methionine.

Automatic matches of the figure's words to Homo sapiens gene names (unchecked): RELN, DNMT3A, TET2, MECP2, MBD5, HEY, ADO, ADK
Automatic matches of the figure's words to Mus musculus gene names (unchecked): Reln, Dnmt3a, Tet2, Mecp2, Mbd5, Ado, Adk
